iLJ478: Entner-Doudoroff pathway
Organism: Thermotoga maritima MSB8
2 reactions and 4 genes.

reaction | equation | compartment | EC | gene rule | PMID
DDPGA: 2-dehydro-3-deoxy-phosphogluconate aldolase | 4 Hydroxy 2 oxoglutarate ⇌ Glyoxylate + Pyruvate | cytosol | 4.1.3.16, 4.1.3.42 | (TM0128 and TM0880) or TM0066 | -
GNK: Gluconokinase | ATP + D-Gluconate → 6-Phospho-D-gluconate + ADP + H+ | cytosol | 2.7.1.12 | TM0443 | -